L-Glutamine + D-Fructose 6-phosphate = L-Glutamic acid + D-Glucosamine 6-phosphate ( Fructose and Mannose metabolism )

Organism: Homo sapiens
Source: INOH (Pathway Commons 12) MI0020472

Steps:

Step 1. Transference
Reaction: D-Glucosamine 6-phosphate + L-Glutamic acid <=> L-Glutamine + D-Fructose 6-phosphate
Compartment: cell
Enzyme or catalyst: GFPT2 | GFPT1

Genes (2): GFPT1, GFPT2